Regulon: SRB8 regulon
Species: Saccharomyces cerevisiae S288c
Database: YEASTRACT+
Systematic name: YCR081W
Product: Srb8p
Targets: 572 genes: 0 with DNA binding evidence, 572 with expression evidence, 0 with both
Sign: positive means that the factor raises the gene's expression

Microarray analysis - WT vs TF Deletion (indirect evidence; Reimand 2010, PMID 20385592). Strain BY4741; S288C; R1158. Condition: Standard YPD conditions Dataset ewxtracted from The Longhorn Array Database (LAD). Transcription factor gene deletion. Genes positively regulated (305):
YBR089W, SUP45, KTR3, SHM1, TSC10, SSH1, CHA1, ARE1, YCR050C, SSB1, GCS1, TRM8, GGC1, ARF1, SUB2, NAT1, CDC1, RTN1, LYS4, YDR274C, SRP101, SVF1, HEH2, VMA8, EDC3,
GCD11, SMB1, ARB1, THO1, TRP2, MET6, SPT15, OXA1, MYG1, YRF1-2, YFL068W, YFL067W, YFL066C, EMP47, STE2, WWM1, VTC2, HIS2, RSC8, GUS1, TAN1, ROK1, SUT1, ARO2, NSA1,
ARC1, YGL069C, YGL039W, KAP122, BUD9, MUP1, PAC10, YGR079W, DRN1, ASN2, TIF4631, ZPR1, CRM1, LSC2, TNA1, APL6, ZUO1, YRF1-3, YHL050C, YHL049C, EFM1, RPL8A, ARD1, ARG4, YHR078W,
CDC12, BZZ1, ORC6, YCK1, GND1, PPX1, IMD2, YHR218W, YHR219W, YIL165C, ASG1, SIM1, RHO3, HIS5, POR2, MOB1, LYS12, CAB2, MMF1, TIM44, BAR1, IST3, MGA2, ACO2, ERG20,
SFH5, LCB3, LSM1, MTC1, PHS1, SUI2, LIA1, TDA4, MNS1, HMS2, YLL037W, DPS1, NOC3, IZH3, ADE16, RSC58, MLO50, SPT8, MNL2, SHM2, FRS1, SIC1, YLR101C, CFT2, NHA1,
SWI6, MDL1, MMR1, HCR1, YLR198C, RCK2, SFH1, NMA1, BUD8, CSR1, BDF1, DUS3, URA4, SPP382, CNA1, VMA6, FPR4, PDP3, YLR462W, YLR464W, YRF1-4, YRF1-5, YML133C, ERG13, UTP14,
ALO1, TCB3, YOX1, SPT5, ERG6, CDC5, YMR027W, ERB1, ARG7, MOT3, NPL6, UTP15, MYO5, ASI1, YMR119W-A, ADE17, RRB1, TIF34, SSO2, HSC82, ERG12, GAS3, ERG8, PEP5, RNT1,
YHM2, ADE4, ATM1, UPA2, ELP6, FET4, YMR321C, YRF1-6, YNL338W, EGT2, SKP2, PUS4, MID1, PCL1, LYP1, PDR17, ORC5, CRS1, ADE12, SRP1, RHO5, NOP13, SKO1, KRE33, DCP2,
RPS7B, TCB2, FKH2, SUN4, YDJ1, COG5, BCL1, PUB1, HEF3, SIS1, RPC34, SEC12, CPR8, ZNG1, ARC35, DBP6, YNR042W, AGA1, LYS9, POP2, DSE4, CTR9, NOP8, RIB4, MDH2,
MCH4, PAP2, IZH4, WRS1, HAL9, MDM20, SPE2, YOL036W, TSR4, TSR3, HIR2, WHI2, DBP5, ETT1, MSA1, CDC21, PTC5, TMA46, ARF3, SER1, MCA1, BFR1, HIS3, RFC1, YOR218C,
WTM1, GCD1, YOR263C, DSE3, YTM1, YOR309C, PRO2, RPA190, YOR342C, GDS1, VTS1, PRT1, ATF1, YRF1-7, KEL3, APM1, HSP82, PUS1, SRP72, RPL7B, APL5, NAB3, MRN1, RTT10, CDC60,
NOP53, FRK1, TFB2, IDI1, PEX25, GLR1, RPS6A, ELP3, SEN54, GCR1, TIM50, DIG1, TRM44, SWI1, TAH18, NOT5, TKL1, RPO26, FUN26, ADE1, KIN3, YAR075W, YBL113C, YBL112C, MAP2,
YBL077W, IPP1, SCP160, YBR219C, LYS21

Microarray analysis - WT vs TF Deletion (indirect evidence; Reimand 2010, PMID 20385592). Strain BY4741; S288C; R1158. Condition: Standard YPD conditions Dataset ewxtracted from The Longhorn Array Database (LAD). Transcription factor gene deletion. Genes negatively regulated (267):
ICS2, YPC1, MBA1, YCL042W, GLK1, ATG22, YET3, STP4, MRX14, YDR222W, HXT7, MNN1, FMP52, TIR1, GPP2, SPI1, GAT1, HSP12, ZRT1, PNC1, CWH41, STF2, FMP48, CTT1, ECL1,
QCR9, RTA1, SOL4, RPL14B, HXT1, ARO9, SPS100, YHR140W, LIN1, COA1, FLX1, TIR3, FAA3, YJL118W, CYC1, DAN1, YRA2, EMC3, ADD66, YKT6, ACP1, DPH2, CNB1, MTR2, FAS1,
LST4, ZRT3, MRPL38, YKL169C, MRP49, PIR1, YKL162C, ELF1, RCN1, APE2, SRP102, YKL153W, GPM1, NNR2, MCR1, YKL147C, AVT3, RPC25, MRP8, SDH3, TGL1, MRPL31, CMC1, RMA1, YKL131W,
SHE2, PMU1, RRN3, SSH4, YKL123W, DGR2, OAC1, VPH2, SBA1, PRR1, YKL115C, RAD27, HAP4, AAT1, GFA1, APE1, UTP11, CWP2, CWP1, YJU3, MBR1, BUD2, YKL091C, MIF2, CYT2,
MDH1, HOT13, SMY1, PSG1, YKL076C, MUD2, LHS1, OSI1, YKL070W, YKL069W, YNK1, YKL066W, YET1, MNR2, MSN4, BLI1, FBA1, TOA2, NUP120, TMA19, MDM35, YKL053W, ASK1, SFK1, LPX2,
CSE4, ANR2, DCW1, PRI2, VPS24, NFU1, PTM1, RGT1, AIM26, YKL036C, TUL1, YKL033W-A, TTI1, YKL030W, MAE1, SKA1, CDC16, RAM2, SWD2, ATP7, PUT3, ARC19, PRP40, CCE1, LAC1,
CAP1, SFT1, RPL14A, BYE1, AUR1, MRP17, DID4, MET14, MRPL13, FOX2, FPT1, YKR012C, PRY2, YPT52, IRS4, VPS51, ALY1, NTR2, RQT4, GMH1, SPC34, UTH1, SHB17, YKR045C, FMP46,
YSR3, KTR2, PAM17, YKR070W, HBS1, MRPL20, OMA1, TVP38, PTR2, FLO10, RIX7, COX17, NFG1, AHP1, PUT1, ASP3-1, YLR156W, ASP3-2, ASP3-3, YLR159W, ASP3-4, YLR161W, UPS2, IDP2, TFS1,
QRI5, COA4, THI7, SYM1, RSO55, YLR297W, ATG39, SPO77, YLR349W, GRX8, COX8, CAR2, MSC1, ATR1, TSL1, AIM33, HUG1, AIM32, RCH1, YET2, YMR090W, PGM2, JLP2, GAT2, NDE1,
ALD3, YMR194C-A, ICY1, GAD1, HOR7, GOR1, YNL234W, MER1, YNL195C, YGP1, POR1, ARE2, HXT11, YOL118C, YOL085C, DDR2, IZH2, TIR4, TIR2, YOR012W, YOR013W, THI72, PEX27, YOR225W, ISU2,
TPO4, MCH5, YOR364W, FRE3, FIT2, FIT3, FAS2, GRE1, EEB1, YPL088W, OAZ1, SKS1, CIP1, PRX1, YBR012C, ECM19, HXT12
